Eszopiclone Drug Metabolism Action Pathway (SMP0142859)

Organism: Homo sapiens
Category: Metabolite Pathway / Drug Action

Compounds and other labels in the diagram:
Eszopiclone